Organism: Citrobacter koseri (strain ATCC BAA-895 / CDC 4225-83 / SGSC4696)

Member: L-fucose mutarotase, gene fucU (CKO_04165), UniProt A8AP17, EC 5.1.3.29
  alpha-L-fucose = beta-L-fucose [RHEA:25580]
  Location: Cytoplasm
  Evidence for the pathway: by sequence model

Pathway: L-fucose metabolism (carbohydrate metabolism) in Citrobacter koseri (strain ATCC BAA-895 / CDC 4225-83 / SGSC4696).
